Possible Homo sapiens genes, matched automatically to the figure's text: MYB, DAP, TTK, CDK1, WEE1, MYT1, CDK2

Caption: Regulation of mitotic/endocycle switch. In the Drosophila follicle cell, Notch signaling pathway is a key upstream regulator of the mitotic/endocycle switch (MES). Activated Notch protein by the ligand Delta from oocytes terminates follicle cell proliferation and promotes MES by downregulating String (STG) and Dacapo (DAP) and upregulating FZR. In the Drosophila glial cell, Hippo signaling pathway is involved in MES. miR-285 suppresses Yki-Mask dimer activity by targeting Mask to downregulate cyclin E (CycE). Moreover, the N-terminal asparagine amidohydrolase homolog Öbek counteracts the activity of Yki and Heartless to limit endoreplication. FZR, Cdh1/Fizzy-related; Yki, Yorkie; Mask, Multiple Ankyrin repeats Single KH domain; Hnt, Hindsight; Ttk, Tramtrack; Cdk1 and 2, Cyclin-dependent kinase 1 and 2; Myt1, Myelin transcription factor 1; CycA and B, cyclin A and B; Diap1, Drosophila inhibitor-of-apoptosis protein 1; AurB, AuroraB.
Paper: Regulatory Mechanisms of Cell Polyploidy in Insects. Dani Ren, et al. Front Cell Dev Biol. 2020;8:361. PMC7272692, FIGURE 4
Pathway figure: Mitotic/endocycle switch
